MNXR120757: reaction in the MetaNetX namespace

Reaction: C31-phthiodiolone A (MNXM164628) + H(+) (MNXM1) + NADPH (MNXM738702) = C31-phthiotriol (MNXM164629) + NADP(+) (MNXM5)
Mass and charge balanced.
EC numbers: 1.1.1.M11

The same reaction in each source database:
- MetaCyc RXN-17223: C31-phthiotriol + NADP+ <= C31-phthiodiolone A + NADPH + H+
- ModelSEED rxn42028: NADP + 4-methyl-triacontane-3,9,11-triol = NADPH + H+ + 9,11-dihydroxy-4-methyl-triacontan-3-one
